PTS enzyme I (Phosphoenolpyruvate-protein phosphotransferase, ptsI, UniProt P08839)

Organism: Escherichia coli K-12
EC: 2.7.3.9
Copies in the complex: 2

Function:
Involved in transferase activity, transferring phosphorus-containing groups. General (non sugar-specific) component of the phosphoenolpyruvate-dependent sugar phosphotransferase system (sugar PTS). This major carbohydrate active-transport system catalyzes the phosphorylation of incoming sugar substrates concomitantly with their translocation across the cell membrane. Enzyme I transfers the phosphoryl group from phosphoenolpyruvate (PEP) to the phosphoryl carrier protein (HPr).

Transport:
Phosphoenol pyruvate: Cytoplasm => Chloroplast (Active); transporter in Cell Membrane
N-Acetyl-D-glucosamine: Cell Membrane => Chloroplast; D-Maltose: Cell Membrane => Chloroplast; Mannitol: Cell Membrane => Chloroplast (Active); transporter in Chloroplast

Reactions it takes part in:
PEP-protein phosphotransferase of PTS system => PTS enzyme I